Pathway figure: The wild-type CARD9 protein consists of an N-terminal caspase activation and recruitment domain (CARD) followed by a coiled-coil domain and a C-terminal tail
Paper: CARD9 Signaling in Intestinal Immune Homeostasis and Oncogenesis. Lara Hartjes, et al. Front Immunol. 2019;10:419. PMC6418414, F1
Candidate Homo sapiens genes, from OCR of the figure and alias matching: TNF, TRIM62, CARD9, COIL, SYK, MALT1, BCL10, RELB

Caption: (A) The wild-type CARD9 protein consists of an N-terminal caspase activation and recruitment domain (CARD) followed by a coiled-coil domain and a C-terminal tail. The C-terminus mediates binding to the ubiquitin ligase TRIM62, which ubiquitinates CARD9 at K125. The CARD9S12N variant encoded by an IBD risk-associated SNP carries an amino acid substitution in the N-terminal portion of the CARD domain (indicated by the red arrowhead). The rare variant CARD9Δ11 results from the skipping of exon 11, and instead of the amino acids 454–536, it bears a shortened and altered C-terminus (indicated in green) that is unable to bind to TRIM62. (B) Fungi are sensed by myeloid cells through Dectin-1, which is phosphorylated by SRC-family kinases (SFK) in its cytoplasmic portion upon ligand binding. The spleen tyrosine kinase (SYK) can recognize these phosphosites and activate the protein kinase C (PKC) δ and VAV proteins, which cooperate to phosphorylate CARD9, enabling it to assemble the CARD9-BCL10-MALT1 (CBM) complex. K27 ubiquitination of CARD9 by TRIM62 enables the activation of NF-κB, which consists of the transcriptionally active subunits c-Rel, p65 and RelB. RelB is counterregulated by the proteolytic activity of MALT1. Cytokines produced after stimulation of this pathway include IL-6, TNF and pro-IL-1β, which is further processed and released by inflammasomes that are triggered in a SYK- and reactive oxygen species (ROS)-dependent manner. Pro-IL-18 is similarly processed and released by the inflammasome.
